MNXR185740: acyl-CoA 11-(E)-desaturase

Reaction: tetradecanoyl-CoA (MNXM1104283) + 2 FERROCYTOCHROME-B5 (MNXM726613) + O2 (MNXM735438) = trans-tetradec-11-enoyl-CoA (MNXM2437) + 2 FERRICYTOCHROME-B5 (MNXM726595) + 2 H2O (WATER)
Not balanced or not checked.
EC numbers: 1.14.19.24 (acyl-CoA 11-(E)-desaturase)

The same reaction in each source database:
- ModelSEED rxn44460: O2 + 2 H+ + Myristoyl-CoA + 2 FERROCYTOCHROME-B5 = 2 H2O + (11E)-Tetradecenoyl-CoA + 2 FERRICYTOCHROME-B5
